Thiamine diphosphate biosynthesis in Vibrio vulnificus (strain CMCP6)

Class: Cofactor biosynthesis

Member: Phosphomethylpyrimidine synthase, gene thiC (VV1_0964), UniProt Q8DDL4, EC 4.1.99.17
  5-amino-1-(5-phospho-beta-D-ribosyl)imidazole + S-adenosyl-L-methionine = 4-amino-2-methyl-5-(phosphooxymethyl)pyrimidine + CO + 5'-deoxyadenosine + formate + L-methionine + 3 H(+) [RHEA:24840]
  Cofactors: [4Fe-4S] cluster
  Evidence for the pathway: by sequence model
Member: Thiazole synthase, gene thiG (VV1_0960), UniProt Q8DDL8, EC 2.8.1.10
  [ThiS sulfur-carrier protein]-C-terminal-Gly-aminoethanethioate + 2-iminoacetate + 1-deoxy-D-xylulose 5-phosphate = [ThiS sulfur-carrier protein]-C-terminal Gly-Gly + 2-[(2R,5Z)-2-carboxy-4-methylthiazol-5(2H)-ylidene]ethyl phosphate + 2 H2O + H(+) [RHEA:26297]
  Location: Cytoplasm
  Evidence for the pathway: by sequence model
Member: tRNA sulfurtransferase, gene thiI (VV1_0310), UniProt Q8DFA8, EC 2.8.1.4
  [ThiI sulfur-carrier protein]-S-sulfanyl-L-cysteine + a uridine in tRNA + 2 reduced [2Fe-2S]-[ferredoxin] + ATP + H(+) = [ThiI sulfur-carrier protein]-L-cysteine + a 4-thiouridine in tRNA + 2 oxidized [2Fe-2S]-[ferredoxin] + AMP + diphosphate [RHEA:24176]
  [ThiS sulfur-carrier protein]-C-terminal Gly-Gly-AMP + S-sulfanyl-L-cysteinyl-[cysteine desulfurase] + AH2 = [ThiS sulfur-carrier protein]-C-terminal-Gly-aminoethanethioate + L-cysteinyl-[cysteine desulfurase] + A + AMP + 2 H(+) [RHEA:43340]
  Location: Cytoplasm
  Function: Catalyzes the ATP-dependent transfer of a sulfur to tRNA to produce 4-thiouridine in position 8 of tRNAs, which functions as a near-UV photosensor. Also catalyzes the transfer of sulfur to the sulfur carrier protein ThiS, forming ThiS-thiocarboxylate. This is a step in the synthesis of thiazole, in the thiamine biosynthesis pathway. The sulfur is donated as persulfide by IscS.
  Evidence for the pathway: by sequence model
